THBS3 (Homo sapiens): relations recorded in Comparative Toxicogenomics Database
Gene-to-gene relations here were derived automatically, often by joining two papers through a shared chemical. They need not mean that one gene acts on the other.

THBS3 has its expression controlled by INS [PMID 28628672].
THBS3 is affected by 17beta-estradiol [PMID 31614463]; 2-methylcholine [PMID 21179406]; 3-isobutyl-1-methyl-7H-xanthine [PMID 28628672]; 4-\{[(5,5,8,8-tetramethyl-5,6,7,8-tetrahydronaphthalen-2-yl)carbonyl]amino\}benzoic acid [PMID 16982809]; CGP 52608 [PMID 28238834]; Copper [PMID 30911355]; Dasatinib [PMID 20579391]; Delta(9)-tetrahydrocannabinol [PMID 29691375]; Glyphosate [PMID 31295307]; Rosiglitazone [PMID 16982809]; T-2 toxin [PMID 31863870]; acrylamide [PMID 32763439]; bisphenol F [PMID 28628672]; carbamazepine [PMID 25979313]; chelator [PMID 30911355]; cisplatin [PMID 27392435]; dexamethasone [PMID 25047013, 28628672]; doxorubicin [PMID 37062353]; hydrogen peroxide [PMID 21179406]; indometacin [PMID 28628672]; lead(0) [PMID 28903495]; ozone [PMID 35430440]; silicon dioxide [PMID 25351596, 25895662]; sodium arsenite [PMID 34032870, 35314868]; sunitinib [PMID 31533062].
THBS3 is affected by temozolomide [PMID 31758290]; valproic acid [PMID 15901671, 25979313, 28001369, 29154799].
THBS3 is in a complex with RORA.